Fluthiacet
KEGG compound C18859

[Properties]
* Formula: C14H13ClFN3O3S2
* Exact mass: 389.0071
* Mol weight: 389.8527

[Classification]
* Pesticides > Pesticides > Herbicides > Others

[Cross-references]
* CAS: 149253-65-6
* PubChem: 124489531
* ChEBI: 82018
